MNXR107985: ATP:myosin-light-chain O-phosphotransferase

Reaction: H(+) (MNXM1) + ATP (MNXM3) + Myosin light chain (MNXM96087) = ADP (MNXM40333) + Myosin light chain phosphate (MNXM92465)
Mass and charge balanced.
Compounds:
- H(+) (MNXM1; mnx:PROTON), H, charge 1, SMILES [H+]
- ATP (MNXM3; chebi:30616), C10H12N5O13P3, charge -4, SMILES NC1=NC=NC2=C1N=CN2[C@@H]1O[C@H](COP(=O)([O-])OP(=O)([O-])OP(=O)([O-])[O-])[C@@H](O)[C@H]1O
- Myosin light chain (MNXM96087; keggC:C01003), C4H6N2O3*2, charge 0, SMILES [*]NC(=O)[C@H](CO)NC([*])=O
- ADP (MNXM40333; chebi:456216), C10H12N5O10P2, charge -3, SMILES NC1=NC=NC2=C1N=CN2[C@@H]1O[C@H](COP(=O)([O-])OP(=O)([O-])[O-])[C@@H](O)[C@H]1O
- Myosin light chain phosphate (MNXM92465; keggC:C03875), C4H7N2O6P*2, charge 0, SMILES [*]NC(=O)[C@H](COP(=O)(O)O)NC([*])=O
EC numbers: 2.7.11.18 ([myosin light-chain] kinase)

The same reaction in each source database:
- KEGG R03150 (ATP:myosin-light-chain O-phosphotransferase): ATP + Myosin light chain <=> ADP + Myosin light chain phosphate
- MetaCyc 2.7.11.18-RXN: ATP + a [myosin light-chain] L-serine = a [myosin light-chain]-O-phospho-L-serine + ADP + H+
- ModelSEED rxn06325 (ATP:myosin-light-chain O-phosphotransferase; ATP:[myosin light chain] O-phosphotransferase; MLCK; MLCKase; R03150; STK18; [myosin-light-chain] kinase; calcium/calmodulin-dependent myosin light chain kinase; myosin kinase; myosin light chain kinase; myosin light chain protein kinase; myosin light-chain kinase (phosphorylating); myosin-light-chain kinase; smooth-muscle-myosin-light-chain kinase): ATP + Myosin light chain = ADP + H+ + Myosin light chain phosphate
